One subsystem of iECW_1372, a genome-scale metabolic model of Escherichia coli W: 8 reactions and 8 genes.

- L-tartrate [periplasm] <-> L-tartrate [cytosol]. Tartrate facilitated transport periplasm, no gene assigned. MetaNetX MNXR104724.
- 4-Hydroxyphenylacetate [periplasm] + H+ [periplasm] -> 4-Hydroxyphenylacetate [cytosol] + H+ [cytosol]. 4 hydroxyphenylacetate transport in via proton symport periplasm, encoded by yegW. MetaNetX MNXR95020.
- 2 H+ [periplasm] + Oxaloacetate [periplasm] -> 2 H+ [cytosol] + Oxaloacetate [cytosol]. Oxaloacetate transport via proton symport 2 H  periplasm, encoded by rhtA. MetaNetX MNXR102101.
- Aminoimidazole-riboside [periplasm] <-> Aminoimidazole-riboside [cytosol]. Aminoimidazole riboside facilitated transport periplasm, no gene assigned. MetaNetX MNXR95648.
- ATP [cytosol] + L Cystine [periplasm] + H2O [cytosol] -> ADP [cytosol] + L Cystine [cytosol] + H+ [cytosol] + Phosphate [cytosol]. L cystine uptake via ABC system periplasm (EC 3.6.3.21), no gene assigned. MetaNetX MNXR97003.
- ATP [cytosol] + H2O [cytosol] + Protoheme [cytosol] -> ADP [cytosol] + H+ [cytosol] + Protoheme [periplasm] + Phosphate [cytosol]. Protoheme transport via ABC system (periplasm) (EC 3.6.3.41), encoded by tgt and yajC and secD. Rhea 19261, 19262; MetaNetX MNXR102624.
- Cellobiose [periplasm] + Phosphoenolpyruvate [cytosol] -> Cellobiose 6 phosphate [cytosol] + Pyruvate [cytosol]. Cellobiose transport via PEPPyr  periplasm, encoded by leuO and bcgF and bcgE. MetaNetX MNXR96759.
- Phosphoenolpyruvate [cytosol] + Salicin [periplasm] -> Pyruvate [cytosol] + Salicin 6-phosphate [cytosol]. Salicin transport via PEPPyr  periplasm, encoded by leuO and bcgF and bcgE. MetaNetX MNXR104266.

Subsystem: Transport Inner Membrane